L-threonine biosynthesis in Edwardsiella ictaluri (strain 93-146)

Class: Amino-acid biosynthesis

Sub-pathway: L-threonine from L-aspartate
Step 4 of 5: Homoserine kinase, gene thrB (NT01EI_0660), UniProt C5B7K5, EC 2.7.1.39
  L-homoserine + ATP = O-phospho-L-homoserine + ADP + H(+) [RHEA:13985]
  Location: Cytoplasm
  Function: Catalyzes the ATP-dependent phosphorylation of L-homoserine to L-homoserine phosphate.
  Evidence for the pathway: by sequence model
